EC 1.4.1.7: serine 2-dehydrogenase

Other names: L-serine:NAD oxidoreductase (deaminating); serine dehydrogenase
Class: Oxidoreductases (EC 1.-.-.-) > Acting on the CH-NH2 group of donors (EC 1.4.-.-) > With NAD(+) or NADP(+) as acceptor (EC 1.4.1.-)
Reaction catalysed:
- L-serine + NAD(+) + H2O = 3-hydroxypyruvate + NH4(+) + NADH + H(+)
Rhea reactions: L-serine + NAD(+) + H2O = 3-hydroxypyruvate + NH4(+) + NADH + H(+) (RHEA:20884)
